Uptake reactions (Carbohydrates) in an organism that the file does not name
Subsystem of OptFlux repository model iWV1314, a genome-scale metabolic model of an organism that the file does not name. It holds 27 reactions.

1. Uptake of Maltose (r2219)
   ATP_C10H16N5O13P3 [cytosol] → phosphate_H3O4P [cytosol] + maltose_C12H22O11 [extracellular] + ADP_C10H15N5O10P2 [cytosol] Closed in the default model.

Boundary reactions, extracellular, closed by default: alpha-L-arabinan; xylans; mannans_C6H10O5; starch; 1,3-beta-D-glucan; amylose; glycogen; cellulose; amylopectin_C30H52O26; cellotriose_C18H32O16; cellobiose_C12H22O11; pectate; D-xylose_C5H10O5; D-xylulose_C5H10O5; L-xylulose_C5H10O5; D-erythrose_C4H8O4; lactose_C12H22O11; D-arabinose_C5H10O5; L-arabinose_C5H10O5; D-ribose_C5H10O5; D-ribulose_C5H10O5; D-glucose_C6H12O6; D-galactose_C6H12O6; L-sorbose_C6H12O6; D-fructose_C6H12O6; D-mannose_C6H12O6.